A schematic of the model of crosstalk between STAT1 and TGFB signaling pathways
Physical interaction of STAT1 isoforms with TGF-β receptors leads to functional crosstalk between two signaling pathways in epithelial ovarian cancer. Xiaoling Tian, et al. J Exp Clin Cancer Res. 2018;37:103. PMC5948853, F8

A schematic of the model of crosstalk between STAT1 and TGF-β signaling pathways. a The canonical signaling pathway of TGF-β: upon TGF-β1 binding to type II receptor (TβRII), the activated TβRII recruits and activates type I receptor (TβRI: ALK5 in most type of cells or ALK1 in endothelial cells). The activated receptor kinases then phosphorylate R-Smads such as Smad2/3 (by ALK5) and Smad1/5/8 (by ALK1). Activated R-Smads form the complex with Smad4 and translocate to the nucleus where they regulate target genes [, ]. b The canonical signaling pathway of STAT1: upon IFN-γ binding to its receptor, JAKs are phosphorylated and activated each other. The activated JAKs along with the intracellular tail of receptor recruit and activate STAT1 by the phosphorylation of STAT1 on Y701 and/or S727, which promotes them to dimerize and enter the nucleus where they regulate gene expression [, ], e.g. gene Smad7. Protein Smad7 prevents R-Smad interaction with TGF-β receptor []. Overexpression of STAT1β inhibits STAT1α activity to maintain the balance between two isoforms []. c The crosstalk of the STAT1 and TGF-β signaling pathways: STAT1 constitutively interacts with TβRII/TβRI (either ALK5 or ALK1 based on cell type). Upon TGF-β1 binding to TβRII/ALK5, the receptor-complex increases the phosphorylation of STAT1 on S727 (the active form of STAT1α). The activated STAT1 then dissociates itself from TβRII/ALK5 complex and executes its mission of transcription factor. On the other hand, STAT1 protein is increased in ovarian cancer cells and binds to TGF-β receptors. Overexpressed STAT1 suppresses TGF-β-induced Smad2 phosphorylation and blocks, at least in part, the TGF-β signaling pathway (current work)

Candidate Homo sapiens genes, from OCR of the figure and alias matching: SMAD4, SMAD7, JAK1, JAK2
